Pathway: lipoprotein biosynthesis (signal peptide cleavage)
Organism: Staphylococcus aureus (strain MSSA476)

Class: Protein modification

Member: Lipoprotein signal peptidase, gene lspA (SAS1130), UniProt Q6GA17, EC 3.4.23.36
  Release of signal peptides from bacterial membrane prolipoproteins. Hydrolyzes -Xaa-Yaa-Zaa-|-(S,diacylglyceryl)Cys-, in which Xaa is hydrophobic (preferably Leu), and Yaa (Ala or Ser) and Zaa (Gly or Ala) have small, neutral side chains.
  Location: Cell membrane; Multi-pass membrane protein
  Function: This protein specifically catalyzes the removal of signal peptides from prolipoproteins.
  Evidence for the pathway: by sequence model
